Biosynthetic pathway of artemisinin
Cellular engineering of Artemisia annua and Artemisia dubia with the rol ABC genes for enhanced production of potent anti-malarial drug artemisinin. Bushra Hafeez Kiani, et al. Malar J. 2016;15:252. PMC4855502, F1

Biosynthetic pathway of artemisinin. Figure showing pathway and key genes and enzymes involved in artemisinin biosynthesis []. ADS-Amorpha-4, 11-diene synthase, ALDH- Aldehyde dehydrogenase, CYP-CYP71AV1 (p450 enzymes), Dbr2 -Artemisinic aldehydeD11 (13) double bond reductase, DMAPP- Dimethyl allyl diphosphate, IPP- Isopentenyl diphosphate

Automatic matches of the figure's words to Homo sapiens gene names (unchecked): ALDH1A1
